D-ornithine--citrate ligase
Rhea reaction RHEA:59136

Enzyme classification: EC 6.3.2.58, D-ornithine--citrate ligase
Equation: D-ornithine + citrate + ATP = N(5)-[(S)-citryl]-D-ornithine + AMP + diphosphate + H(+)
Left side:
- D-ornithine [D-ornithinium(1+)]: CHEBI:57668; formula C5H13N2O2, charge 1; SMILES [NH3+]CCC[C@@H]([NH3+])C(=O)[O-]
- citrate [citrate(3−)]: CHEBI:16947; formula C6H5O7, charge -3; SMILES O=C([O-])CC(O)(CC(=O)[O-])C(=O)[O-]
- ATP [ATP(4−)]: CHEBI:30616; formula C10H12N5O13P3, charge -4; SMILES Nc1ncnc2c1ncn2[C@@H]1O[C@H](COP(=O)([O-])OP(=O)([O-])OP(=O)([O-])[O-])[C@@H](O)[C@H]1O
Right side:
- N(5)-[(S)-citryl]-D-ornithine [N5-[(S)-citryl]-D-ornithine(2−)]: CHEBI:142972; formula C11H16N2O8, charge -2; SMILES [NH3+][C@H](CCCNC(=O)C[C@](O)(CC(=O)[O-])C(=O)[O-])C(=O)[O-]
- AMP [adenosine 5'-monophosphate(2−)]: CHEBI:456215; formula C10H12N5O7P, charge -2; SMILES Nc1ncnc2c1ncn2[C@@H]1O[C@H](COP(=O)([O-])[O-])[C@@H](O)[C@H]1O
- diphosphate [diphosphate(3−)]: CHEBI:33019; formula HO7P2, charge -3; SMILES O=P([O-])([O-])OP(=O)([O-])O
- H(+) [hydron]: CHEBI:15378; formula H, charge 1; SMILES [H+]
Reaction SMILES (left to right): [NH3+]CCC[C@@H]([NH3+])C(=O)[O-].O=C([O-])CC(O)(CC(=O)[O-])C(=O)[O-].NC1=NC=NC2=C1N=CN2[C@@H]1O[C@H](COP(=O)([O-])OP(=O)([O-])OP(=O)([O-])[O-])[C@@H](O)[C@H]1O>>[NH3+][C@H](CCCNC(=O)C[C@](O)(CC(=O)[O-])C(=O)[O-])C(=O)[O-].NC1=NC=NC2=C1N=CN2[C@@H]1O[C@H](COP(=O)([O-])[O-])[C@@H](O)[C@H]1O.O=P([O-])([O-])OP(=O)([O-])O.[H+]
Status: approved, chemically balanced.
Cross-references: MetaCyc RXN-19522; KEGG R12353

Enzymes curated in Swiss-Prot (1 proteins, 1 organisms):
- Staphylococcus aureus (strain NCTC 8325 / PS 47): sfnaD, D-ornithine--citrate ligase (Q2FW70; physiological direction left-to-right; experimental; PMID:19138128)

Literature: PMID:19138128
